# hsa-miR-181c-5p

Organism: Homo sapiens
Source: DIANA-TarBase

Experimentally supported targets (209):
ABI3BP, ADAM17, ADAMTS2, ADCY9, ADIPOR2, ADM, AEN, AFF4, AFTPH, AGPAT3, AHNAK, AKAP12, AKT3, AMOTL2, ANKIB1, ANKRD13C, ANKRD44, ARL4D, ASXL2, ATP9A, ATRN, BACH1, BCLAF3, BEND4, BPNT2,
BRCA1, BRD1, BUB3, C2CD2, CAMK2N1, CAMK4, CCN1, CCN2, CCNJ, CCNT2, CCSAP, CD59, CEMIP, CEP97, CLASP1, CLEC16A, CLSTN1, CNOT1, COG3, COL12A1, COPB1, COPS2, CPEB4, CRIM1, CSE1L,
CUL4B, DCAF17, DDHD1, DDX3X, DENND5B, DGCR2, DHX33, DOCK10, DYNC1LI2, E2F7, EGLN1, ENTPD6, EPC2, ERO1B, FAM168B, FBXO11, FIGN, FOS, FOXP1, FSTL1, G3BP1, G3BP2, GATC, GOLGA6L4, GPAT3,
GPCPD1, GPR183, HAS2, HDIP1, HK2, HLA-DQA2, HMGB2, HNRNPU, HSP90AA1, HSP90B1, HSPA8, IGF2BP1, IKBIP, IL1A, INTS6, IPO5, ITGA2, ITGB1, JUN, KDELR2, KLHDC10, KRAS, LITAF, LPAR1, MAP1B,
MAT2A, MCFD2, MED13, MEST, METAP1, MFAP3, MFHAS1, MFSD6, MGA, MNDA, MTCL2, MYH10, MYNN, NAB1, NBN, NCOA3, NF1, NFE2L1, NIN, NR3C1, NUMB, PCGF5, PDIA6, PELI1, PER2,
PITPNB, PKIA, PKN2, PPARA, PPP1CB, PRELID1, PRKCD, PSAP, PSD3, PTBP3, PTEN, PTGS2, QKI, RAB23, RBBP7, RBM26, RBM27, RC3H1, RLF, RNF24, RPLP0, RPLP1, RSPRY1, S1PR1, SACS,
SAMD8, SCAMP2, SIL1, SLC19A2, SLC25A25, SLC25A36, SLC2A3, SLC38A2, SLC7A11, SMCHD1, SNX4, SPATA2, SRGN, SRP72, ST8SIA4, STC2, STRBP, STRN, STX12, STX7, SWAP70, TGFBR2, TGFBR3, THOC2, TMEM87B,
TMF1, TNPO1, TNRC6B, TTI1, TUBB2A, UBA2, UBE2B, UBE2D3, UBE2J1, UBR4, UCHL1, USP12, UTP20, UTP25, WDR37, WNK1, WSB1, XPO1, XRN1, YY1, ZBTB4, ZC3H11A, ZC3H12C, ZFAND3, ZFAND6,
ZFP36L1, ZFP36L2, ZNF197, ZNF217, ZNF260, ZNF484, ZNF626, ZNF627, ZYG11B
